Pathway figure: Disruption of Interleukin-1B Autocrine Signaling Rescues Complex I Activity and Improves ROS Levels in Immortalized Epithelial Cells with Impaired Cystic Fibrosis Transmembrane Conductance Regulator (CFTR) Function
Paper: Disruption of Interleukin-1β Autocrine Signaling Rescues Complex I Activity and Improves ROS Levels in Immortalized Epithelial Cells with Impaired Cystic Fibrosis Transmembrane Conductance Regulator (CFTR) Function. Mariángeles Clauzure, et al. PLoS One. 2014;9(6):e99257. PMC4047112, Figure 11
Automatic matches of the figure's words to Homo sapiens gene names (unchecked): REL, RELA, MAPK13, IL18, IL1A, RELB, CFTR, NFKBIA, MAP2K1, NFKB1, MAPK14, IL1B, MAPK11, CHUK, NFKB2, MAP2K2, IL1R1, MAPK8, MAPK12, IKBKB, MAPK10, IKBKG, MAPK9

Caption: The figure illustrates the interactions among the different proteins, kinases or small molecules involved in this work. The interactions were drawn by using the software Pathway Studio (v 9, Elsevier). Arrows with the+symbol represent stimulations and those with the -| symbol represent inhibition. Green ellipses: small molecules; red sickle-vertex: kinases; purple rectangle: disease (CF); blue star-vertex: shRNA specific for CFTR. The results obtained with IL-1β blocking Ab or with the receptor inhibitor IL1RN suggest that an autocrine IL-1β signaling is responsible for the reduced mCx-I activity and the increased ROS levels seen in IB3-1 CF cells or in Caco-2/pRS26 cells. Inhibition of NF-κB or p38 MAPK also resulted in increased mCx-I activity and decreased ROS levels. The inhibition of MEK1/2 or JNKs (AP-1 pathway) had no effects. The mechanisms by which CFTR increases IL-1β and IL1-β, p38 MAPKs or NF-κB inhibit mCx-I and increase ROS levels remain to be determined (dotted lines).
